A biochemical reaction

Equation:
Catechol + Oxygen <=> 2-Hydroxymuconate semialdehyde

Compounds:
* Oxygen (C00007, O2)
* Catechol (C00090, C6H6O2)
* 2-Hydroxymuconate semialdehyde (C00682, C6H6O4)

Substrate-product pairs:
* Catechol / 2-Hydroxymuconate semialdehyde (RC00387)

Pathways:
* Benzoate degradation (map00362)
* Metabolic pathways (map01100)
* Microbial metabolism in diverse environments (map01120)
* Degradation of aromatic compounds (map01220)

Modules:
* Catechol meta-cleavage, catechol => acetyl-CoA / 4-methylcatechol => propanoyl-CoA (M00569)

This reaction is catechol:oxygen 2,3-oxidoreductase (decyclizing).
KEGG reaction R00816

Enzymes:
* catechol 2,3-dioxygenase (EC 1.13.11.2)

Orthologs:
* catechol 2,3-dioxygenase (dmpB, xylE, K00446)
* catechol 2,3-dioxygenase (catE, K07104)

Cross-references:
* RHEA: 17340
